Reaction: DsrC-sulfur-carrier-proteins = DsrC-disulfide-form
Not balanced or not checked.
Compounds:
- DsrC-sulfur-carrier-proteins (MNXM511632; seedM:cpd26986)
- DsrC-disulfide-form (MNXM727365; seedM:cpd26984), C6H9N2O2S2*3, charge 1, SMILES [*][NH2+][C@H]1CSSC[C@@H](C([*])=O)N[*]C1=O

The same reaction in each source database:
- ModelSEED: DsrC-disulfide-form = DsrC-sulfur-carrier-proteins

Names: RXN-11924.c

Source identifiers: ModelSEED rxn22235
MetaNetX MNXR176206
